Pathway figure: Impairments in inhibitory and excitatory synapses caused by chronic benzodiazepine treatments
Paper: Synaptic correlates of benzodiazepine tolerance. Alexandre Piot, et al. Mol Psychiatry. 2026 Feb 26;31(7). PMC13269140, F1

Caption: Left. Benzodiazepine binding to GABAARs activates a metabotropic calcium signalling pathway mediated by PLCδ. PLCδ hydrolyses PIP2 into DAG and IP3. IP3 causes release of Ca2+ from ER stores and activation of calcineurin (CaN). CaN dephosphorylates the GABAAR to facilitate its interaction with AP2 and clathrin-mediated endocytosis. PRIP inhibits diazepam-induced endocytosis by competing with PLCδ for binding to GABAARs and by sequestering IP3 thereby inhibiting release of Ca2+ from the ER. Repeated activation of this pathway by benzodiazepines leads to depletion of synaptic pools of GABAARs and disassembly of GABAergic synapses. (Adapted from Nicholson et al., 2018). Right. At dendritic spines, chronic benzodiazepine exposure activates and upregulates microglial TSPO expression, triggering microglia-dependent elimination of newly formed spines through C1q deposition. However, pre-existing spines remain largely unaffected
